ADAT3 (Homo sapiens): relations recorded in Comparative Toxicogenomics Database
This database curates links between chemicals and genes. Its gene-to-gene pairs are inferred by rule, often only because both genes are linked to the same chemical, so the cited papers may not show a direct effect.

ADAT3 has its state changed by ABCC1 [PMID 12018890, 23052202, 26598702]; AQP9 [PMID 15336539, 16968895, 19100828, 23563754, 25953102, 26598702]; CSF3 [PMID 22940758, 26598702]; SLC2A1 [PMID 17064664, 26598702].
ADAT3 is affected by Arsenic Trioxide [PMID 26598702]; Licochalcone B [PMID 33647349]; Resveratrol [PMID 23557933]; aristolochic acid A [PMID 33212167]; benzo[a]pyrene [PMID 27901495]; copper(II) sulfate [PMID 19549813]; disodium selenite [PMID 18175754]; methotrexate [PMID 17400583]; paracetamol [PMID 29067470]; rotenone [PMID 29955902]; sunitinib [PMID 31533062]; toluene [PMID 26717081]; urethane [PMID 28818685]; valproic acid [PMID 29154799].